HNRNPA1P35 (Homo sapiens): relations recorded in Comparative Toxicogenomics Database

HNRNPA1P35 is affected by aristolochic acid A [PMID 33212167].